Pentose phosphate pathway in Streptococcus thermophilus (strain ATCC BAA-491 / LMD-9)

Class: Carbohydrate degradation

Sub-pathway: D-ribose 5-phosphate from D-ribulose 5-phosphate (non-oxidative stage)
Step 1 of 1: Ribose-5-phosphate isomerase A, gene rpiA (STER_1078), UniProt Q03KJ8, EC 5.3.1.6
  aldehydo-D-ribose 5-phosphate = D-ribulose 5-phosphate [RHEA:14657]
  Evidence for the pathway: by sequence model
